SYTL1
Type: protein
Organism: Homo sapiens
Identifier: Q8IYJ3
Protein name: Synaptotagmin-like protein 1

Curated causal relations that act on it:
- AKT1 (RAC-alpha serine/threonine-protein kinase) down-regulates the quantity of SYTL1 by phosphorylation at Ser241 (RMLSSSSsVSSLNSS).
  Evidence (PMID 15998322; Homo sapiens, LNCaP cell): By mutagenesis analysis and subsequent immunoprecipitation (IP), we established that Akt phosphorylates JFC1 at serine 241. Phosphorylation did not alter the ability of JFC1 to bind to Rab27a. Instead, phosphorylation by Akt dramatically decreased when JFC1 was bound to Rab27a. Finally, we show that as a consequence of in vivo phosphorylation, JFC1 dissociates from the membrane, promoting JFC1 redistribution to the cytosol.